MNXR114033: reaction in the MetaNetX namespace

Reaction: n-7 Unsaturated acyl-[acyl-carrier protein] = 3-Decanoyl-[acyl-carrier protein]
Not balanced or not checked.
Compounds:
- n-7 Unsaturated acyl-[acyl-carrier protein] (MNXM149120; keggC:C20794), C12H21OS*, charge 0, SMILES [*]SC(=O)CCC/C=C\CCCCCC
- 3-Decanoyl-[acyl-carrier protein] (MNXM5086; chebi:1480), C10H17OS*, charge 0, SMILES [*]SC(=O)C/C=C\CCCCCC

The same reaction in each source database:
- KEGG R10714: cis-Dec-3-enoyl-[acp] <=> Unsaturated acyl-[acyl-carrier protein]
